OptFlux repository model iJK849: asparagine
Organism: an organism that the file does not name
2 reactions.

1. ASN_P
   ATP C10H12N5O13P3 + asp + gln + H2O → AMP C10H12N5O7P + Diphosphate + asn + glu  (compartment p)

2. asparagine synthase (glutamine-hydrolysing)
   ATP C10H12N5O13P3 + asp + gln + H2O → AMP C10H12N5O7P + Diphosphate + asn + glu  (cytosol)